MNXR101296: reaction in the MetaNetX namespace

Reaction: 3 UDP + N3l4n4m2masn = 3 UDP-N-acetyl-alpha-D-glucosamine + L4n4m2masn
Not balanced or not checked.

The same reaction in each source database:
- BiGG M1613N3xN3T1g: 3 H+ + 3 UDP C9H11N2O12P2 + N3l4n4m2masn[g] = 3 UDP-N-acetyl-D-glucosamine + L4n4m2masn[g]
